Fatty Acid (Anteiso-C19:0) (cpd16071) in ModelSEED biochemistry

BiGG fa19a

Formed in:
- 14 NADPH + 20 H+ + 7 Malonyl-CoA + 2-Methylbutyryl-CoA <=> 6 H2O + 14 NADP + 8 CoA + 7 CO2 + Fatty Acid (Anteiso-C19:0) (rxn10863)
Consumed in:
- Glycerol-3-phosphate + 0.024 Palmitate + 0.116 ocdca + 0.004 Myristic acid + 0.013 fa1 + 0.15 fa11 + 0.35 fa12 + 0.169 fa3 + 0.792 fa4 + 0.033 fa6 + 0.186 Fatty Acid (Anteiso-C19:0) + 0.063 Fatty Acid (C20:0) <=> 0.02 phosphatidate (Saureus) (rxn10872)